Regulon: sigM regulon
Organism: Bacillus subtilis 168
Source: SubtiWiki
RNA polymerase ECF-type sigma factor SigM
Regulator gene: RNA polymerase ECF (extracytoplasmic function)-type sigma factor (sigma(M))
Function: adaptation to inhibitors of peptidoglycan synthesis
Locus: BSU_09520

Activated targets (91):
Operon coaX-yacC-yacD-cysK
  - coaX (BSU_00700), pantothenate kinase: sigma factor
  - yacC (BSU_00710), putative disulfide bond chaperone: sigma factor
  - yacD (BSU_00720), unknown: sigma factor
  - cysK (BSU_00730), cysteine synthase: sigma factor
- ytpB (BSU_30500), tetraprenyl-beta-curcumene synthase: sigma factor
Operon dltX-dltA-dltB-dltC-dltD-dltE
  - dltX (BSU_38499), membrane microprotein: sigma factor
  - dltA (BSU_38500), D-alanyl-D-alanine carrier protein ligase: sigma factor
  - dltB (BSU_38510), D-alanine transfer from DltC to undecaprenol-phosphate: sigma factor
  - dltC (BSU_38520), D-alanine carrier protein: sigma factor
  - dltD (BSU_38530), D-alanine transfer from undecaprenol-phosphate to the poly(glycerophosphate) chain: sigma factor
  - dltE (BSU_38540), D-alanine transfer from undecaprenol-phosphate to the poly(glycerophosphate) chain: sigma factor
Operon ycgR-ycgQ
  - ycgR (BSU_03250), unknown: sigma factor
  - ycgQ (BSU_03240), unknown: sigma factor
- ugtP (BSU_21920), UDP-glucose diacylglycerol glucosyltransferase: sigma factor
Operon tilS-hprT-ftsH
  - tilS (BSU_00670), tRNAIle-lysidine synthetase: sigma factor
  - hprT (BSU_00680), hypoxanthine phosphoribosyltransferase: sigma factor
  - ftsH (BSU_00690), ATP-dependent metalloprotease: sigma factor
Operon yabM-yabN-rqcP-yabP-shfA-divIC-yabR
  - yabM (BSU_00570), unknown: sigma factor
  - yabN (BSU_00580), unknown: sigma factor
  - rqcP (BSU_00590), ribosome-associated quality control factor, P-site tRNA stabilizing factor: sigma factor
  - yabP (BSU_00600), unknown: sigma factor
  - yabQ (BSU_00610), sporulation heterogeneity factor Antidote: sigma factor
  - divIC (BSU_00620), cell-division protein, member of the divisome: sigma factor
  - yabR (BSU_00630), unknown: sigma factor
Operon ctsR-mcsA-mcsB-clpC-radA-disA
  - ctsR (BSU_00830), transcription repressor: sigma factor
  - mcsA (BSU_00840), activator of McsB kinase activity: sigma factor
  - mcsB (BSU_00850), protein arginine kinase: sigma factor
  - clpC (BSU_00860), AAA unfoldase, ATPase subunit of the ClpC-ClpP protease: sigma factor
  - radA (BSU_00870), branch migration transferase, 6-O-methylguanine-DNA methyltransferase: sigma factor
  - disA (BSU_00880), DNA integrity scanning protein, has diadenylate cyclase activity: sigma factor
- yebC (BSU_06380), unknown: sigma factor
Operon murG-murB-divIB-ylxW-ylxX-sbp
  - murG (BSU_15220), UDP-N-acetylglucosamine-N-acetylmuramyl-(pentapeptide)pyrophosphoryl-undecaprenol N-acetylglucosamine transferase: sigma factor
  - murB (BSU_15230), UDP-N-acetylenolpyruvoylglucosamine reductase: sigma factor
  - divIB (BSU_15240), cell-division protein, member of the divisome: sigma factor
  - ylxW (BSU_15250), unknown: sigma factor
  - ylxX (BSU_15260), unknown: sigma factor
  - sbp (BSU_15270), unknown: sigma factor
- ypuA (BSU_23370), unknown: sigma factor
- yrhH (BSU_27180), unknown: sigma factor
Operon fatR-yrhJ
  - fatR (BSU_27170), transcriptional repressor of the fatR-yrhJ operon (TetR family): sigma factor
  - yrhJ (BSU_27160), NADPH-cytochrome P450 reductase: sigma factor
- tagU (BSU_35650), phosphotransferase, responsible for attachment of anionic polymers to peptidoglycan: sigma factor
- spx (BSU_11500), transcriptional regulator Spx: sigma factor
Operon yceC-yceD-yceE-meeF-yceG-yceH
  - yceC (BSU_02890), unknown: sigma factor
  - yceD (BSU_02900), unknown: sigma factor
  - yceE (BSU_02910), unknown: sigma factor
  - meeF (BSU_02920), manganese resistance protein: sigma factor
  - yceG (BSU_02930), unknown: sigma factor
  - yceH (BSU_02940), unknown: sigma factor
- tagT (BSU_35840), phosphotransferase, responsible for attachment of anionic polymers to peptidoglycan: sigma factor
Operon mreB-mreC-mreD-minC-minD
  - mreB (BSU_28030), cell shape-determining protein: sigma factor
  - mreC (BSU_28020), cell shape-determining protein: sigma factor
  - mreD (BSU_28010), cell shape-determining protein: sigma factor
  - minC (BSU_28000), cell-division inhibitor: sigma factor
  - minD (BSU_27990), cell division inhibitor: sigma factor
Operon sigM-yhdL-yhdK
  - sigM (BSU_09520), RNA polymerase ECF-type sigma factor SigM: sigma factor
  - yhdL (BSU_09510), anti-SigM protein: sigma factor
  - yhdK (BSU_09500), anti-SigM protein: sigma factor
Operon comN-secDF
  - comN (BSU_27660), post-transcriptional regulator of comE expression: sigma factor
  - secDF (BSU_27650), preprotein translocase subunit (ATPase): sigma factor
Operon metA-ugtP
  - metA (BSU_21910), homoserine O-succinyltransferase: sigma factor
- yraA (BSU_27020), glyoxalase III-like enzyme: sigma factor
- rapD (BSU_36380), response regulator aspartate phosphatase: sigma factor
- rodA (BSU_38120), SEDS family peptidoglycan glycosyltransferase: sigma factor
- ywnJ (BSU_36540), unknown: sigma factor
Operon ytpA-ytpB
  - ytpA (BSU_30510), phospholipase: sigma factor
Operon efeB-ywbO
  - efeB (BSU_38260), heme peroxidase in elemental iron uptake: sigma factor
  - ywbO (BSU_38250), unknown: sigma factor
- yfnI (BSU_07260), minor lipoteichoic acid synthetase: sigma factor
- ushA, undecaprenyl-monophosphate sugar hydrolase: sigma factor
- pbpX (BSU_16950), penicillin-binding protein X: sigma factor
- upsH, undecaprenyl-diphosphate teichoic acid hydrolase: sigma factor
- ypuD (BSU_23300), putative intramembrane metalloprotease: sigma factor
- sasA (BSU_38480), (p)ppGpp synthetase: sigma factor
Operon ddl-murF
  - ddl (BSU_04560), D-alanine-D-alanine ligase: sigma factor
  - murF (BSU_04570), UDP-N-acetylmuramoyl-L-alanyl-D-glutamyl-meso-2,6- diaminopimeloyl-D-alanyl-D-alanine synthetase: sigma factor
- abh (BSU_14480), transcriptional regulator: sigma factor
- bcrC (BSU_36530), undecaprenyl pyrophosphate phosphatase: sigma factor
- amj (BSU_04230), lipid II flippase: sigma factor
- uptA (BSU_18190), undecaprenyl phosphate transporter A: sigma factor
Operon tagT-ywtE
  - ywtE (BSU_35850), unknown: sigma factor
Operon maf-radC-mreB-mreC-mreD-minC-minD
  - maf (BSU_28050), nucleotide pyrophosphatase: sigma factor
  - radC (BSU_28040), probable DNA repair protein: sigma factor
Operon yacL-ispD-ispF
  - yacL (BSU_00890), unknown: sigma factor
  - ispD (BSU_00900), 2-C-methyl-D-erythritol 4-phosphate cytidylyltransferase: sigma factor
  - ispF (BSU_00910), 2-C-methyl-D-erythrol-2,4-cyclodiphosphate synthase: sigma factor
Operon yjbC-spx
  - yjbC (BSU_11490), unknown: sigma factor
Operon recU-ponA
  - recU (BSU_22310), Holliday junction resolvase: sigma factor
  - ponA (BSU_22320), penicillin-binding protein 1A/1B, member of the divisome: sigma factor
- yqjL (BSU_23830), putative hydrolase: sigma factor
- ypbG (BSU_22980), putative phosphoesterase: sigma factor
